Reaction: pentalenene + 4 H(+) + 4 Reduced-ferredoxins + 2 O2 = 4 Oxidized-ferredoxins + pentalen-13-al + 3 H2O
Mass and charge balanced.
Compounds:
- pentalenene (MNXM1585; chebi:17251), C15H24, charge 0, SMILES CC1=C[C@@H]2CC(C)(C)C[C@@]23[C@H](C)CC[C@@H]13
- H(+) (MNXM1; mnx:PROTON), H, charge 1, SMILES [H+]
- Reduced-ferredoxins (MNXM681091; seedM:cpd28082), Fe2S2*8, charge 5, SMILES [*][*][Fe+2]1([*][*])S[Fe+3]([*][*])([*][*])S1
- O2 (MNXM735438; chebi:15379), O2, charge 0, SMILES O=O
- Oxidized-ferredoxins (MNXM588581; seedM:cpd27757), Fe2S2*8, charge 6, SMILES [*][*][Fe+3]1([*][*])S[Fe+3]([*][*])([*][*])S1
- pentalen-13-al (MNXM733307; chebi:63244), C15H22O, charge 0, SMILES C[C@@H]1CC[C@H]2C(C=O)=C[C@@H]3CC(C)(C)C[C@@]132
- H2O (WATER; mnx:WATER), H2O, charge 0, SMILES [H]O[H]

The same reaction in each source database:
- ModelSEED: 2 O2 + 4 H+ + Pentalenene + 4 Reduced-ferredoxins = 3 H2O + Pentalen-13-al + 4 Oxidized-ferredoxins

Names: pentalenene oxygenase
EC numbers: 1.14.15.32 (pentalenene oxygenase)
Source identifiers: ModelSEED rxn48160
MetaNetX MNXR187840
